Dasabuvir Predicted Metabolism Pathway new (PW176015)

Organism: Homo sapiens
Category: Metabolic

Proteins
Cytochrome P450 3A4 (CYP3A4, P08684)

Compounds and other labels in the diagram
Liver

Summary
Metabolites of Dasabuvir are predicted with biotransformer.

References
PMID 35536252